Pulmonary veno-occlusive disease
KEGG disease H01866
Also called: Pulmonary capillary hemangiomatosis
Category: Cardiovascular disease

Pulmonary veno-occlusive disease (PVOD) and pulmonary capillary hemangiomatosis (PCH) are rare diseases that are classified as a subgroup of pulmonary arterial hypertension (PAH). PVOD is histologically characterized by intimal fibrosis that narrows and occludes pulmonary veins and it accounts for 5-10% of cases initially thought to be idiopathic PAH (IPAH). PCH is histologically characterized by localized capillary proliferation within the lung in which capillaries invade the pulmonary interstitium, vessels and, less commonly, airways. PCH has been reported to be much less frequent than PVOD. In recent years, PAH-targeted drugs including epoprostenol have improved the survival of patients with IPAH. PVOD/PCH has a very similar clinical presentation to PAH but is characterised by a worse prognosis and the possibility that severe pulmonary oedema can develop with specific PAH therapy. PVOD associated with a BMPR2 mutation has been reported. Recently, it has been suggested that EIF2AK4 mutations are the major cause of heritable PVOD.

Genes
(PVOD1) BMPR2 (bone morphogenetic protein receptor type 2)
(PVOD2) EIF2AK4 (eukaryotic translation initiation factor 2 alpha kinase 4)

Parent group
Pulmonary arterial hypertension

Classification
Human diseases in ICD-11 classification > 11 Diseases of the circulatory system > Pulmonary heart disease or diseases of pulmonary circulation > BB01  Pulmonary hypertension

Cross-references
ICD-11: BB01.0
MeSH: D011668 C535861
OMIM: 265450 234810

References
Miura A et al. Different sizes of centrilobular ground-glass opacities in chest high-resolution computed tomography of patients with pulmonary veno-occlusive disease and patients with pulmonary capillary hemangiomatosis. Cardiovasc Pathol 22:287-93 (2013) doi:10.1016/j.carpath.2012.12.002
Montani D et al. Pulmonary veno-occlusive disease. Eur Respir J 33:189-200 (2009) doi:10.1183/09031936.00090608
Runo JR et al. Pulmonary veno-occlusive disease caused by an inherited mutation in bone morphogenetic protein receptor II. Am J Respir Crit Care Med 167:889-94 (2003) PMID:12446270 [BMPR2]
Eyries M et al. EIF2AK4 mutations cause pulmonary veno-occlusive disease, a recessive form of pulmonary hypertension. Nat Genet 46:65-9 (2014) PMID:24292273 [EIF2AK4]
